Organism: Streptococcus pneumoniae serotype 2 (strain D39 / NCTC 7466)

Sub-pathway: chorismate from D-erythrose 4-phosphate and phosphoenolpyruvate
Step 2 of 7: 3-dehydroquinate synthase, gene aroB (SPD_1209), UniProt Q04JX2, EC 4.2.3.4
  7-phospho-2-dehydro-3-deoxy-D-arabino-heptonate = 3-dehydroquinate + phosphate [RHEA:21968]
  Cofactors: Co(2+), Zn(2+), NAD(+)
  Location: Cytoplasm
  Function: Catalyzes the conversion of 3-deoxy-D-arabino-heptulosonate 7-phosphate (DAHP) to dehydroquinate (DHQ).
  Evidence for the pathway: by sequence model
Step 3 of 7: 3-dehydroquinate dehydratase, gene aroD (SPD_1211), UniProt Q04JX0, EC 4.2.1.10
  3-dehydroquinate = 3-dehydroshikimate + H2O [RHEA:21096]
  Function: Involved in the third step of the chorismate pathway, which leads to the biosynthesis of aromatic amino acids. Catalyzes the cis-dehydration of 3-dehydroquinate (DHQ) and introduces the first double bond of the aromatic ring to yield 3-dehydroshikimate.
  Evidence for the pathway: by sequence model
Step 4 of 7: Shikimate dehydrogenase (NADP(+)), gene aroE (SPD_1210), UniProt Q04JX1, EC 1.1.1.25
  shikimate + NADP(+) = 3-dehydroshikimate + NADPH + H(+) [RHEA:17737]
  Function: Involved in the biosynthesis of the chorismate, which leads to the biosynthesis of aromatic amino acids. Catalyzes the reversible NADPH linked reduction of 3-dehydroshikimate (DHSA) to yield shikimate (SA).
  Evidence for the pathway: by sequence model
Step 6 of 7: 3-phosphoshikimate 1-carboxyvinyltransferase, gene aroA (SPD_1205), UniProt Q04JX6, EC 2.5.1.19
  3-phosphoshikimate + phosphoenolpyruvate => 5-O-(1-carboxyvinyl)-3-phosphoshikimate + phosphate [RHEA:21256]
  Location: Cytoplasm
  Evidence for the pathway: by sequence model
Step 7 of 7: Chorismate synthase, gene aroC (SPD_1208), UniProt Q04JX3, EC 4.2.3.5
  5-O-(1-carboxyvinyl)-3-phosphoshikimate = chorismate + phosphate [RHEA:21020]
  Cofactors: FMNH2
  Function: Catalyzes the anti-1,4-elimination of the C-3 phosphate and the C-6 proR hydrogen from 5-enolpyruvylshikimate-3-phosphate (EPSP) to yield chorismate, which is the branch point compound that serves as the starting substrate for the three terminal pathways of aromatic amino acid biosynthesis. This reaction introduces a second double bond into the aromatic ring system.
  Evidence for the pathway: by sequence model

Pathway: chorismate biosynthesis (metabolic intermediate biosynthesis) in Streptococcus pneumoniae serotype 2 (strain D39 / NCTC 7466).
